# TAB2
Type: protein
Organism: Homo sapiens
Identifier: Q9NYJ8
Protein name: TGF-beta-activated kinase 1 and MAP3K7-binding protein 2

Curated causal relations that act on it:
MALT1 (Mucosa-associated lymphoid tissue lymphoma translocation protein 1) up-regulates TAB2 by binding.
  Evidence (PMID 17948050; Homo sapiens, T-lymphocyte): Tab2/tak1 associate with ubiquitinated malt1 upon t-cell stimulation.

RIPK1 (Receptor-interacting serine/threonine-protein kinase 1) up-regulates the activity of TAB2 by binding.
  Evidence (PMID 15327770; Homo sapiens, HEK-293 cell): TNF_ induced the polyubiquitination of RIP and the association of polyubiquitinated RIP with TAB2.
  Evidence (PMID 16603398; Homo sapiens, HEK-293 cell, JURKAT cell): Taken together, these results indicate that polyubiquitination of RIP1 mediates the independent re- cruitment of TAB2 and NEMO, which in turn recruits TAK1 and IKK, respectively, to TNF-R1.

SMAD7 (SMAD family member 7) up-regulates TAB2 by binding.
  Evidence (PMID 17384642; Homo sapiens, skin): The formation of smad7-tab2 and smad7-tab3 complexes resulted in the suppression of tnf signaling

TRAF6 (TNF receptor-associated factor 6) up-regulates the activity of TAB2 by binding.
  Evidence (PMID 25290089; Homo sapiens): The irak1/traf6 complex can also activate jnk and p38 signalling through assembly of a catalytically active tab2-tab3-tak1 complex.